Data on one enzyme class from the literature (BRENDA) (part 2 of 2)
Reaction: 3 malonyl-CoA +
Natural substrates and products in Pinus massoniana: 3 malonyl-CoA + 4-coumaroyl-CoA -> 4 CoA + trans-resveratrol + 4 CO2 [Lim 2011]
Inhibitors (-) in Pinus massoniana: acetyl-CoA [Lim 2011]
Ki in Pinus massoniana: 0.04 mM for acetyl-CoA (pH 4.0, 30°C, uncompetitive inhibition) [Lim 2011]; 0.787 mM for acetyl-CoA (pH 4.0, 30°C, competitive inhibition) [Lim 2011]
KM in Pinus massoniana: 0.0119 mM for 4-coumaroyl-CoA (pH 4.0, 30°C, recombinant STS) [Lim 2011]
kcat in Pinus massoniana: 0.0023 s-1 for 4-coumaroyl-CoA (pH 4.0, 30°C, recombinant STS) [Lim 2011]
kcat/KM in Pinus massoniana: 0.107 mM-1 s-1 for 4-coumaroyl-CoA (pH 4.0, 30°C, recombinant STS) [Lim 2011]
pH optimum in Pinus massoniana: 4 (assay at) [Lim 2011]
Temperature optimum in Pinus massoniana: 30 °C (assay at) [Lim 2011]
Cloning in Pinus massoniana: gene sts, phylogenetic analysis, sequence comparisons and homology modeling, overview. Expression of His6-tagged STS in Escherichia coli strain BL21 Star, functional co-expression with 4-coumaroyl:CoA ligase, 4CL, from Petroselinum crispum or Arabidopsis thaliana in Escherichia coli strain BW27784 leading to resveratrol biosynthesis [Lim 2011]
Purification in Pinus massoniana: recombinant His6-tagged STS from Escherichia coli strain BL21 Star by nickel affinity chromatography [Lim 2011]
Natural substrates and products in Pinus strobus: 3 malonyl-CoA + 4-coumaroyl-CoA -> 4 CoA + trans-resveratrol + 4 CO2 [Lim 2011]
Inhibitors (-) in Pinus strobus: acetyl-CoA (competitive inhibition) [Lim 2011]
Ki in Pinus strobus: 0.15 mM for acetyl-CoA (pH 4.0, 30°C, uncompetitive inhibition) [Lim 2011]; 0.97 mM for acetyl-CoA (pH 4.0, 30°C, competitive inhibition) [Lim 2011]
KM in Pinus strobus: 0.00287 mM for 4-coumaroyl-CoA (pH 4.0, 30°C, recombinant STS) [Lim 2011]
kcat in Pinus strobus: 0.0005 s-1 for 4-coumaroyl-CoA (pH 4.0, 30°C, recombinant STS) [Lim 2011]
kcat/KM in Pinus strobus: 0.16 mM-1 s-1 for 4-coumaroyl-CoA (pH 4.0, 30°C, recombinant STS) [Lim 2011]
pH optimum in Pinus strobus: 4 (assay at) [Lim 2011]
Temperature optimum in Pinus strobus: 30 °C (assay at) [Lim 2011]
Cloning in Pinus strobus: gene sts, phylogenetic analysis, sequence comparisons and homology modeling, overview. Expression of His6-tagged STS in Escherichia coli strain BL21 Star, functional co-expression with 4-coumaroyl:CoA ligase, 4CL, from Petroselinum crispum or Arabidopsis thaliana in Escherichia coli strain BW27784 leading to resveratrol biosynthesis [Lim 2011]
Purification in Pinus strobus: recombinant His6-tagged STS from Escherichia coli strain BL21 Star by nickel affinity chromatography [Lim 2011]
Natural substrates and products in Polygonum cuspidatum: 3 malonyl-CoA + 4-coumaroyl-CoA -> 4 CoA + trans-resveratrol + 4 CO2 [Lim 2011]
Function in Polygonum cuspidatum: metabolism (stilbene synthase, STS, catalyzes the biosynthesis of resveratrol) [Liu 2011]
Variants in Polygonum cuspidatum: overexpression of PcRS in transgenic Arabidopsis thaliana causes restriction of Colletotrichum higginsianum colonization by inhibition of spore production, resulting in enhanced resistance against Colletotrichum higginsianum, phenotypes, overview [Liu 2011]
pH optimum in Polygonum cuspidatum: 4 (assay at) [Lim 2011]
Temperature optimum in Polygonum cuspidatum: 30 °C (assay at) [Lim 2011]
Cloning in Polygonum cuspidatum: gene sts, phylogenetic analysis, sequence comparisons and homology modeling, overview. Expression of His6-tagged STS in Escherichia coli strain BL21 Star, functional co-expression with 4-coumaroyl:CoA ligase, 4CL, from Petroselinum crispum or Arabidopsis thaliana in Escherichia coli strain BW27784 leading to resveratrol biosynthesis [Lim 2011]; PcRS gene , recombinant expression in Arabidopsis thaliana under the control of CaMV 35S promoter using the Agrobacterium tumefaciens LBA 4404 transfection method [Liu 2011]
Purification in Polygonum cuspidatum: recombinant His6-tagged STS from Escherichia coli strain BL21 Star by nickel affinity chromatography [Lim 2011]
Function in Vitis pseudoreticulata: physiological function (the allele from the wild Chinese grapevine can confer accumulation of stilbenes and resistance against the powdery mildew Golovinomyces cichoracearum, whereas the allele from the vinifera cultivar cannot) [Jiao 2016]; physiological function (leaves from fusion proteins STS29-GFP-expressing lines display more serious UV damage, showing withering and marginal scorching phenotype, and decreased content of H2O2, compared to control. Overexpression of STS29 alters the expression of genes related to redox regulation, stilbene biosynthesis and light stimulus. Coexpression of STS29-GFP with glycolate oxidase 1 decreases the content of H2O2 in Arabidopsis mesophyll protoplasts) [Ma 2019]
Expression in Vitis pseudoreticulata: up-regulated (the promoter shows elevated responsiveness to salicylic acid and to the pathogen-associated molecular pattern (PAMP) flg22, equal induction of both alleles by jasmonic acid, and a lack of response to the elicitor Harpin. The elevated salicylic acid response of the STS promoter depends on calcium influx, oxidative burst by RboH, mitogen-activated protein kinase signalling, and jasmonic acid synthesis) [Jiao 2016]
Localisation in Vitis pseudoreticulata: chloroplast (enzyme can be translocated from the cytoplasm into chloroplasts upon UV-irradiation) [Ma 2019]; cytoplasm (predominant distribution) [Ma 2019]
Source tissue in Vitis pseudoreticulata: leaf [Ma 2019]; root [Ma 2019]
Variants in Vitis pseudoreticulata: transfer of Vitis pseudoreticulata stilbene synthase gene into Vitis vinifera via Agrobacterium tumenfaciens-mediated transformation leads to 5.5fold increase in resveratrol concentration in the transgenic plants [Fan 2008]
Cloning in Vitis pseudoreticulata: expression in Arabidopsis thaliana [Jiao 2016]
Application in Vitis pseudoreticulata: agriculture (transfer of Vitis pseudoreticulata stilbene synthase gene into Vitis vinifera via Agrobacterium tumenfaciens-mediated transformation leads to 5.5fold increase in resveratrol concentration in the transgenic plants) [Fan 2008]
Substrates and products in Rheum tataricum: 4-coumaroyl-CoA + malonyl-CoA -> 3,4',5-trihydroxystilbene + CoA + CO2 (product: side products: smaller amounts of bisnoryangonin-type and p-coumaroyltriacetic acid lactone-type pyrones) [Samappito 2003]; acetyl-CoA + malonyl-CoA -> 6-acetonyl-4-hydroxy-2-pyrone + 6-methyl-4-hydroxy-2-pyrone + CoA + CO2 [Samappito 2003]; benzoyl-CoA + malonyl-CoA -> bisnoryangonin-type and p-coumaroyltriacetic acid lactone-type pyrones + CoA + CO2 [Samappito 2003]; cinnamoyl-CoA + malonyl-CoA -> 3,5-dihydroxystilbene + CoA + CO2 (product: side products: bisnoryangonin-type and p-coumaroyltriacetic acid lactone-type pyrones and small amounts of pinocembrin chalcone) [Samappito 2003]; isovaleryl-CoA + malonyl-CoA -> bisnoryangonin-type and p-coumaroyltriacetic acid lactone-type pyrones + CoA + CO2 [Samappito 2003]; n-butyryl-CoA + malonyl-CoA -> bisnoryangonin-type and p-coumaroyltriacetic acid lactone-type pyrones + CoA + CO2 [Samappito 2003]; n-hexanoyl-CoA + malonyl-CoA -> bisnoryangonin-type and p-coumaroyltriacetic acid lactone-type pyrones + CoA + CO2 [Samappito 2003]
Source tissue in Rheum tataricum: rhizome [Samappito 2003]
Cloning in Rheum tataricum: expression in Escherichia coli [Samappito 2003]
Purification in Rheum tataricum: recombinant resveratrol synthase, Co-affinity chromatography [Samappito 2003]
Activators (+) in Vitis amurensis: caffeic acid (presence of caffeic acid increases the total stilbene production by 1.8- to 1.9fold) [Tyunin 2018]; Cinnamic acid (presence of cinnamic acid increases the total stilbene production in the grape cell cultures 2.3-3.5 times in comparison with that in the untreated cells. Cinnamic acid affects the total stilbene production via a marked increase in the content of trans-resveratrol diglucoside (up to 2.2 times), t-piceid (up to three times), trans-resveratrol (up to 5.1 times), trans-epsilon-viniferin (up to eight times), and trans-delta-viniferin (up to 9.2 times)) [Tyunin 2018]
Function in Vitis amurensis: physiological function (overexpression of the STS7 gene increases the resveratrol content in transgenic grape cells by 3.2-6.6 times as compared with control cells. The transformation also enhances dry biomass accumulation, resveratrol production therefore increases significantly, by 4.7-9.7 times, as compared with control cells) [Kiselev 2016]
Expression in Vitis amurensis: up-regulated (cultures expressing plant oncogene rolB of Agrobacterium rhizogenes show an 1.3- to 3.8fold increase in expression of phenylalanine ammonia-lyase and stilbene synthase, resulting in increased resveratrol production) [Kiselev 2008]; up-regulated (transcription levels of STS5, 6, 7, 8, and 10 genes considerably increase under 0.1, 0.25, and 0.5 mM cinnamic acid) [Tyunin 2018]
Source tissue in Vitis amurensis: callus (callus culture) [Kiselev 2008]
Application in Vitis amurensis: agriculture (cultures expressing plant oncogene rolB of Agrobacterium rhizogenes show an 1.3- to 3.8fold increase in expression of phenylalanine ammonia-lyase and stilbene synthase, resulting in increased resveratrol production) [Kiselev 2008]
Natural substrates and products in Pinus densiflora / Psilotum nudum: 3 malonyl-CoA + 4-coumaroyl-CoA -> 4 CoA + trans-resveratrol + 4 CO2 [Lim 2011]
pH optimum in Pinus densiflora / Psilotum nudum: 4 (assay at) [Lim 2011]
Temperature optimum in Pinus densiflora / Psilotum nudum: 30 °C (assay at) [Lim 2011]
Cloning in Pinus densiflora / Psilotum nudum: gene sts, phylogenetic analysis, sequence comparisons and homology modeling, overview. Expression of His6-tagged STS in Escherichia coli strain BL21 Star, functional co-expression with 4-coumaroyl:CoA ligase, 4CL, from Petroselinum crispum or Arabidopsis thaliana in Escherichia coli strain BW27784 leading to resveratrol biosynthesis [Lim 2011]
Purification in Pinus densiflora / Psilotum nudum: recombinant His6-tagged STS from Escherichia coli strain BL21 Star by nickel affinity chromatography [Lim 2011]
Natural substrates and products in Sorghum bicolor: SbSTS1, encodes an enzyme with stilbene synthase activity, suggesting that Sorghum accumulates stilbene-derived defense metabolites [Yu 2005]
Source tissue in Sorghum bicolor: mesocotyl (induced in Sorghum mesocotyls following inoculation with Cochliobolus heterotrophus and Colletotrichum sublineolum) [Yu 2005]
Cloning in Sorghum bicolor: SbCHS8 is overexpressed in transgenic Arabidopsis thaliana tt4 (transparent testa) mutants defective in chalcone synthase activities. SbCHS8 fails to complement the mutation [Yu 2005]
Substrates and products in Rheum palmatum: no substrates: caffeic acid, ferulic acid, and cinnamic acid [Jeong 2015]
Subunits in Rheum palmatum: x * 42800, calculated [Jeong 2015]
Molecular weight in Rheum palmatum: 42800 Da (x * 42800, calculated) [Jeong 2015]
Application in Rheum palmatum: synthesis (synthesis of resveratrol from 4-coumaric acid can be achieved after codon-optimization for expression in Escherichia coli and coexpression with cinnamate/4-coumarate:coenzyme A ligase. Additional expression of resvertrol O-methyltransferase results in production of pinostilbene and pterostilbene) [Jeong 2015]
Function in Vitis quinquangularis: physiological function (overexpression of isoform STS6 from Chinese wild type Vitis quinquangularis in Vitis vinifera Thompson. The resistance to powdery mildew (Uncinula necator) is particularly enhanced in lines most highly expressing STS6. Compared with the non-transformed controls, trans-resveratrol and other stilbene compounds are significantly increased in the transgenic lines) [Cheng 2016]
Application in Vitis quinquangularis: agriculture (overexpression of isoform STS6 from Chinese wild type Vitis quinquangularis in vitis vinifera Thompson. The resistance to powdery mildew (Uncinula necator) is particularly enhanced in lines most highly expressing STS6. Compared with the non-transformed controls, trans-resveratrol and other stilbene compounds are significantly increased in the transgenic lines) [Cheng 2016]
Source tissue in Sorghum sp.: three additional resveratrol-related metabolites (a resveratrol diglucoside and trans-resveratrol and cis-resveratrol acetylhexosides) accumulate in transgenic Arabidopsis plants expressing a sorghum STS gene [Lo 2007]
Variants in Vitis riparia: expression of the NS-Vitis3 gene encoding stilbene synthase in Fragaria ananassa results in increased accumulation of cinnamate, coumarate, and ferulate derivatives concomitantly with a decrease in the levels of flavonols, while the anticipated resveratrol or its derivatives are not detected. Changes in the levels of phenolic compounds lead to increased susceptibility of the transgenic strawberry to grey mould fungus [Hanhineva 2009]
Application in Vitis riparia: agriculture expression of the NS-Vitis3 gene encoding stilbene synthase in Fragaria3ananassa results in increased accumulation of cinnamate, coumarate, and ferulate derivatives concomitantly with a decrease in the levels of flavonols, while the anticipated resveratrol or its derivatives are not detected. Changes in the levels of phenolic compounds lead to increased susceptibility of the transgenic strawberry to grey mould fungus [Hanhineva 2009]
Crystal structure in Pinus sylvestris: 2.1 A crystal structure, vapor diffusion hanging drop method [Austin 2004]
Cloning in Parthenocissus henryana: to construct a vector for STS expression in lettuce plant, a cDNA-encoding STS of Parthenocissus henryana is fused to the Cauliflower mosaic virus (CaMV) 35S promoter, and the bar gene is used as a selective marker gene. To increase the expression of STS, the expression cassette is flanked by matrix attachment regions. A high level of free trans-resveratrol is obtained in transgenic lettuce [Liu 2006]
Application in Vitis sp.: analysis (analysis of resveratrol levels in both berry skins and leaves in 95 grapevine accessions. Trans-resveratrol content ranges from 0.03 to 68.4 microg/g fresh weight in berry skins and from 0.04 to 11.69 microg/g fresh weight in leaves. Eight loci are significantly associated to resveratrol content in a wide grapevine germplasm collection. Three simple sequence repeat loci in berry skins with positive effects are mapped onto Chromosome 16. These loci are close to STS17 or STS27) [Zheng 2017]

Enzyme: EC 2.3.1.95: trihydroxystilbene synthase.
Protein in Pinus massoniana: gene sts [Lim 2011]
Names used in Pinus massoniana: stilbene synthase [Lim 2011]; STS [Lim 2011]
Protein in Pinus strobus: gene sts [Lim 2011]
Names used in Pinus strobus: stilbene synthase [Lim 2011]; STS [Lim 2011]
Protein in Polygonum cuspidatum: gene sts [Lim 2011]; D2CFU4 (gene PcRS) [Liu 2011]
Names used in Polygonum cuspidatum: stilbene synthase [Lim 2011, Liu 2011]; STS [Lim 2011, Liu 2011]; resveratrol synthase [Liu 2011]
Protein in Vitis pseudoreticulata: studied in [Fan 2008, Jiao 2016, Ma 2019]
Names used in Vitis pseudoreticulata: STS29 [Ma 2019]
Protein in Rheum tataricum: STS (Q84Q58) (tatar rhubarb) [Samappito 2003]
Protein in Vitis amurensis: studied in [Kiselev 2008, Kiselev 2016, Tyunin 2018]
Names used in Vitis amurensis: STS7 [Kiselev 2016]
Protein in Pinus densiflora / Psilotum nudum: gene sts [Lim 2011]
Names used in Pinus densiflora / Psilotum nudum: stilbene synthase [Lim 2011]; STS [Lim 2011]
Protein in Sorghum bicolor: studied in [Yu 2005]
Names used in Sorghum bicolor: SbCHS8 [Yu 2005]; SbSTS1 [Yu 2005]
Protein in Rheum palmatum: STS (K7X0B4) [Jeong 2015]
Protein in Vitis quinquangularis: studied in [Cheng 2016]
Names used in Vitis quinquangularis: STS6 [Cheng 2016]
Protein in Sorghum sp.: recombinantly expressed in Arabidopsis plants [Lo 2007]
Names used in Sorghum sp.: SbSTS1 [Lo 2007]
Protein in Vitis riparia: studied in [Hanhineva 2009]
Protein in Pinus sylvestris: studied in [Austin 2004]
Protein in Parthenocissus henryana: studied in [Liu 2006]
Protein in Vitis sp.: studied in [Zheng 2017]
Protein in Vitis amurensis Rupr.: studied in [Kiselev 2016]
Protein in Vitis quinquangularis Danfeng-2: studied in [Cheng 2016]

References:
[Samappito 2003] Samappito, S.; Page, J.E.; Schmidt, J.; De-Eknamkul, W.; Kutchan, T.M. Aromatic and pyrone polyketides synthesized by a stilbene synthase from Rheum tataricum (2003), Phytochemistry, 62, 313-323.
[Austin 2004] Austin, M.B.; Bowman, M.E.; Ferrer, J.L.; Schroder, J.; Noel, J.P. An aldol switch discovered in stilbene synthases mediates cyclization specificity of type III polyketide synthases (2004), Chem. Biol., 11, 1179-1194.
[Liu 2006] Liu, S.; Hu, Y.; Wang, X.; Zhong, J.; Lin, Z. High content of resveratrol in lettuce transformed with a stilbene synthase gene of Parthenocissus henryana (2006), J. Agric. Food Chem., 54, 8082-8085.
[Yu 2005] Yu, C.K.; Springob, K.; Schmidt, J.; Nicholson, R.L.; Chu, I.K.; Yip, W.K.; Lo, C. A stilbene synthase gene (SbSTS1) is involved in host and nonhost defense responses in sorghum (2005), Plant Physiol., 138, 393-401.
[Lo 2007] Lo, C.; Le Blanc, J.C.; Yu, C.K.; Sze, K.H.; Ng, D.C.; Chu, I.K. Detection, characterization, and quantification of resveratrol glycosides in transgenic arabidopsis over-expressing a sorghum stilbene synthase gene by liquid chromatography/tandem mass spectrometry (2007), Rapid Commun. Mass Spectrom., 21, 4101-4108.
[Kiselev 2008] Kiselev, K.V.; Dubrovina, A.S.; Bulgakov, V.P. Phenylalanine ammonia-lyase and stilbene synthase gene expression in rolB transgenic cell cultures of Vitis amurensis (2008), Appl. Microbiol. Biotechnol., 82, 647-655.
[Hanhineva 2009] Hanhineva, K.; Kokko, H.; Siljanen, H.; Rogachev, I.; Aharoni, A.; Kaerenlampi, S.O. Stilbene synthase gene transfer caused alterations in the phenylpropanoid metabolism of transgenic strawberry (Fragaria x ananassa) (2009), J. Exp. Bot., 60, 2093-2106.
[Fan 2008] Fan, C.; Pu, N.; Wang, X.; Wang, Y.; Fang, L.; Xu, W.; Zhang, J. Agrobacterium-mediated genetic transformation of grapevine (Vitis vinifera L.) with a novel stilbene synthase gene from Chinese wild Vitis pseudoreticulata (2008), Plant Cell Tissue Organ Cult., 92, 197-206.
[Lim 2011] Lim, C.; Fowler, Z.; Hueller, T.; Schaffer, S.; Koffas, M. High-yield resveratrol production in engineered Escherichia coli (2011), Appl. Environ. Microbiol., 77, 3451-3460.
[Liu 2011] Liu, Z.; Zhuang, C.; Sheng, S.; Shao, L.; Zhao, W.; Zhao, S. Overexpression of a resveratrol synthase gene (PcRS) from Polygonum cuspidatum in transgenic Arabidopsis causes the accumulation of trans-piceid with antifungal activity (2011), Plant Cell Rep., 30, 2027-2036.
[Kiselev 2016] Kiselev, K.; Aleynova, O. Influence of overexpression of stilbene synthase VaSTS7 gene on resveratrol production in transgenic cell cultures of grape Vitis amurensis Rupr (2016), Appl. Biochem. Microbiol., 52, 56-60.
[Jeong 2015] Jeong, Y.J.; Woo, S.G.; An, C.H.; Jeong, H.J.; Hong, Y.S.; Kim, Y.M.; Ryu, Y.B.; Rho, M.C.; Lee, W.S.; Kim, C.Y. Metabolic engineering for resveratrol derivative biosynthesis in Escherichia coli (2015), Mol. Cells, 38, 318-326.
[Cheng 2016] Cheng, S.; Xie, X.; Xu, Y.; Zhang, C.; Wang, X.; Zhang, J.; Wang, Y. Genetic transformation of a fruit-specific, highly expressed stilbene synthase gene from Chinese wild Vitis quinquangularis (2016), Planta, 243, 1041-1053.
[Tyunin 2018] Tyunin, A.P.; Nityagovsky, N.N.; Grigorchuk, V.P.; Kiselev, K.V. Stilbene content and expression of stilbene synthase genes in cell cultures of Vitis amurensis treated with cinnamic and caffeic acids (2018), Biotechnol. Appl. Biochem., 65, 150-155 .
[Zheng 2017] Zheng, X.; Shi, J.; Yu, Y.; Shen, Y.; Tan, B.; Ye, X.; Li, J.; Feng, J. Exploration of elite stilbene synthase alleles for resveratrol concentration in wild chinese Vitis spp. and Vitis cultivars (2017), Front. Plant Sci., 8, 487 .
[Jiao 2016] Jiao, Y.; Xu, W.; Duan, D.; Wang, Y.; Nick, P. A stilbene synthase allele from a Chinese wild grapevine confers resistance to powdery mildew by recruiting salicylic acid signalling for efficient defence (2016), J. Exp. Bot., 67, 5841-5856 .
[Ma 2019] Ma, F.; Yao, W.; Wang, L.; Wang, Y. Dynamic translocation of stilbene synthase VpSTS29 from a Chinese wild Vitis species upon UV irradiation (2019), Phytochemistry, 159, 137-147 .